Reaction: 2 NADH + (S)-linalool + 2 H(+) + 2 O2 = (6E)-8-oxolinalool + 2 NAD(+) + 3 H2O
Mass and charge balanced.
Compounds:
- NADH (MNXM10; chebi:57945), C21H27N7O14P2, charge -2, SMILES NC(=O)C1=CN([C@@H]2O[C@H](COP(=O)([O-])OP(=O)([O-])OC[C@H]3O[C@@H](N4C=NC5=C4N=CN=C5N)[C@H](O)[C@@H]3O)[C@@H](O)[C@H]2O)C=CC1
- (S)-linalool (MNXM1106990; chebi:98), C10H18O, charge 0, SMILES C=C[C@@](C)(O)CCC=C(C)C
- H(+) (MNXM1; mnx:PROTON), H, charge 1, SMILES [H+]
- O2 (MNXM735438; chebi:15379), O2, charge 0, SMILES O=O
- (6E)-8-oxolinalool (MNXM3401; chebi:64259), C10H16O2, charge 0, SMILES C=CC(C)(O)CC/C=C(\C)C=O
- NAD(+) (MNXM8; chebi:57540), C21H26N7O14P2, charge -1, SMILES NC(=O)C1=CC=C[N+]([C@@H]2O[C@H](COP(=O)([O-])OP(=O)([O-])OC[C@H]3O[C@@H](N4C=NC5=C4N=CN=C5N)[C@H](O)[C@@H]3O)[C@@H](O)[C@H]2O)=C1
- H2O (WATER; mnx:WATER), H2O, charge 0, SMILES [H]O[H]

The same reaction in each source database:
- ModelSEED: 2 NADH + 2 O2 + 2 H+ + (+)-Linalool = 3 H2O + 2 NAD + (6E)-8-Oxolinalool

Names: linalool,NADH:oxygen oxidoreductase (8-hydroxylating); R09925
EC numbers: 1.14.13.151 (Transferred entry: 1.14.14.84)
Source identifiers: ModelSEED rxn16765
MetaNetX MNXR173873
